MNXR163166: UDP-N-acetylglucosamine diphosphorylase

Reaction: UTP (MNXM1101474) + N-acetyl-beta-D-glucosamine 6-phosphate (MNXM1364174) + H(+) (MNXM1) = UDP-N-acetyl-alpha-D-glucosamine (MNXM1104529) + diphosphate (MNXM11)
Mass and charge balanced.
Compounds:
- UTP (MNXM1101474; chebi:46398), C9H11N2O15P3, charge -4, SMILES O=C1C=CN([C@@H]2O[C@H](COP(=O)([O-])OP(=O)([O-])OP(=O)([O-])[O-])[C@@H](O)[C@H]2O)C(=O)N1
- N-acetyl-beta-D-glucosamine 6-phosphate (MNXM1364174; chebi:58826), C8H14NO9P, charge -2, SMILES CC(=O)N[C@@H]1[C@@H](O)[C@H](O)[C@@H](COP(=O)([O-])[O-])O[C@H]1O
- H(+) (MNXM1; mnx:PROTON), H, charge 1, SMILES [H+]
- UDP-N-acetyl-alpha-D-glucosamine (MNXM1104529; chebi:57705), C17H25N3O17P2, charge -2, SMILES CC(=O)N[C@H]1[C@@H](OP(=O)([O-])OP(=O)([O-])OC[C@H]2O[C@@H](N3C=CC(=O)NC3=O)[C@H](O)[C@@H]2O)O[C@H](CO)[C@@H](O)[C@@H]1O
- diphosphate (MNXM11; chebi:33019), HO7P2, charge -3, SMILES [H]OP(=O)([O-])OP(=O)([O-])[O-]

The same reaction in each source database:
- BiGG UAGDP_c (UDP-N-acetylglucosamine diphosphorylase): Diphosphate + UDP-N-acetyl-D-glucosamine = N-Acetyl-D-glucosamine 6-phosphate + H+ + UTP C9H11N2O15P3
